A lipid-related gene of Mus musculus (LIPID MAPS Proteome Database).

EC Number: 3.2.1.18
Catalytic Activity: Hydrolysis of alpha-(2->3)-, alpha-(2->6)-, alpha-(2->8)- glycosidic linkages of terminal sialic acid residues in oligosaccharides, glycoproteins, glycolipids, colominic acid and synthetic substrates. {ECO:0000269 PubMed:9363440, ECO:0000269 PubMed:9384611}.
Function: Catalyzes the removal of sialic acid (N-acetylneuraminic acid) moities from glycoproteins and glycolipids. To be active, it is strictly dependent on its presence in the multienzyme complex. Appears to have a preference for alpha 2-3 and alpha 2-6 sialyl linkage. {ECO:0000269 PubMed:9363440, ECO:0000269 PubMed:9384611}.
Ptm: N-glycosylated. {ECO:0000305}.
Ptm: Phosphorylation of tyrosine within the internalization signal results in inhibition of sialidase internalization and blockage on the plasma membrane.
Similarity: Belongs to the glycosyl hydrolase 33 family. {ECO:0000305}.
Similarity: Contains 4 BNR repeats. {ECO:0000305}.
Subcellular Location: Lysosome membrane {ECO:0000269 PubMed:9384611}; Peripheral membrane protein {ECO:0000269 PubMed:9384611}; Lumenal side {ECO:0000269 PubMed:9384611}. Lysosome lumen {ECO:0000269 PubMed:9384611}. Cell membrane {ECO:0000269 PubMed:9384611}. Cytoplasmic vesicle {ECO:0000269 PubMed:9384611}. Note=Localized not only on the inner side of the lysosomal membrane and in the lysosomal lumen, but also on the plasma membrane and in intracellular vesicles.
Subunit: Interacts with cathepsin A (protective protein), beta- galactosidase and N-acetylgalactosamine-6-sulfate sulfatase in a multienzyme complex.
Tissue Specificity: Highly expressed in kidney, epididymis, followed by brain, spinal cord and weakly expressed in adrenal, heart, liver, lung and spleen. {ECO:0000269 PubMed:9384611}.
KEGG pathways: Lysosome; Sphingolipid metabolism
Reactome pathways: Glycosphingolipid metabolism; Sialic acid metabolism
GO function: exo-alpha-(2->3)-sialidase activity (IEA); exo-alpha-(2->6)-sialidase activity (IEA); exo-alpha-(2->8)-sialidase activity (IEA); exo-alpha-sialidase activity (IDA)
GO process: lipid catabolic process (IEA); oligosaccharide catabolic process (ISS)
GO component: cell junction (IEA); cytoplasmic vesicle (IEA); extracellular vesicular exosome (IEA); lysosome (IDA); plasma membrane (IEA)
Domains: Sialidase family; Sialidases

Together, these records describe Neu1, neuraminidase 1 (Mus musculus).